Type: complex
Organism: Homo sapiens

Targets:
1. [this complex] up-regulates Apoptosis (phenotype) (indirect). PMID 14585074
2. [this complex] up-regulates the activity of CASP9 (indirect). PMID 10988287
3. [this complex] up-regulates the activity of CYCS (indirect). PMID 10364179
4. [this complex] up-regulates Cell_death (phenotype) (indirect). PMID 14585074
5. [this complex] up-regulates the activity of BID by cleavage at Asp60. PMID 9727492
6. [this complex] up-regulates the activity of CASP3 by cleavage. PMID 21295084, PMID 10988287, PMID 16964285
7. [this complex] up-regulates CASP6 by cleavage. PMID 9727491
8. [this complex] up-regulates CASP7 by cleavage. PMID 9727491, PMID 18073771
9. [this complex] down-regulates the activity of RIPK1 by cleavage at Asp324. PMID 10521396

Regulator: Caspase 8 complex
Identifier: SIGNOR-C231
Members: CASP8